AMP biosynthesis via de novo pathway in Pseudoalteromonas atlantica (strain T6c / ATCC BAA-1087)

Class: Purine metabolism

Sub-pathway: AMP from IMP
Step 1 of 2: Adenylosuccinate synthetase, gene purA (Patl_0215), UniProt Q15ZE1, EC 6.3.4.4
  IMP + L-aspartate + GTP = N(6)-(1,2-dicarboxyethyl)-AMP + GDP + phosphate + 2 H(+) [RHEA:15753]
  Cofactors: Mg(2+)
  Location: Cytoplasm
  Function: Plays an important role in the de novo pathway of purine nucleotide biosynthesis. Catalyzes the first committed step in the biosynthesis of AMP from IMP.
  Evidence for the pathway: by sequence model
